Relations of Homo sapiens BAGE4 in Comparative Toxicogenomics Database, through Pathway Commons

BAGE4 is affected by aflatoxin B1 [PMID 27153756]; valproic acid [PMID 29154799].